Oxidative phosphorylation in an organism that the file does not name
Subsystem of OptFlux repository model iAL1006, a genome-scale metabolic model of an organism that the file does not name. It holds 16 reactions and 44 genes.

- ubiquinone [mitochondria] + NADPH_C21H30N7O17P3 [cytosol] => ubiquinol [mitochondria] + NADP(+)_C21H28N7O17P3 [cytosol]. NADPH dehydrogenase (quinone) (EC 1.6.99.6), encoded by Pc22g01190.
- O2_O2 + NADPH_C21H30N7O17P3 => H2O2_H2O2 + NADP(+)_C21H28N7O17P3 in the cytosol. NADPH:oxygen oxidoreductase (EC 1.6.3.1), encoded by Pc22g01190.
- ubiquinone + FADH2_C27H35N9O15P2 => ubiquinol + FAD_C27H33N9O15P2 in the mitochondria. electron-transferring-flavoprotein dehydrogenase (EC 1.5.5.1), encoded by Pc13g10690.
- ubiquinone [mitochondria] + NADH_C21H29N7O14P2 [cytosol] => ubiquinol [mitochondria] + NAD(+)_C21H27N7O14P2 [cytosol]. NADH:ubiquinone oxidoreductase (EC 1.6.5.3), encoded by (((((((((((Pc12g15240 and Pc22g09110) and Pc16g10510) and Pc22g09150) and Pc24g03050) and Pc12g08820) and Pc22g11120) and Pc22g01610) and Pc22g06720) and Pc20g00390) and Pc21g14680) and Pc12g12260) and Pc22g20850.
- H2O_H2O [cytosol] + ATP_C10H16N5O13P3 [cytosol] + phospholipids [cytosol] => phosphate_H3O4P [cytosol] + phospholipids [extracellular] + ADP_C10H15N5O10P2 [cytosol]. phospholipid-translocating ATPase (EC 3.6.3.1), encoded by (Pc13g03700 or ((Pc22g12730 and Pc22g24380) and Pc13g03700)) or (Pc22g12730 and Pc20g13010).
- ubiquinol + 0.5 O2_O2 => ubiquinone + H2O_H2O in the mitochondria. ubiquinol oxidase (mitochondrial alternative oxidase (aox)) (EC 1.-.-.-), encoded by Pc12g10440 or Pc18g06440.
- ATP_C10H16N5O13P3 [mitochondria] + H2O_H2O [mitochondria] + 3.88 H(+) (energy metabolism) [mitochondria] => ADP_C10H15N5O10P2 [mitochondria] + 3.88 H(+) (energy metabolism) [cytosol] + phosphate_H3O4P [mitochondria]. H+-exporting ATPase (EC 3.6.3.6), encoded by (((((((Pc15g00440 and Pc13g01570) and Pc21g15100) and Pc16g04460) and Pc15g01800) and Pc24g02900) and Pc22g21730) and Pc22g13480) and Pc18g01630.
- ADP_C10H15N5O10P2 [mitochondria] + 3.88 H(+) (energy metabolism) [cytosol] + phosphate_H3O4P [mitochondria] => ATP_C10H16N5O13P3 [mitochondria] + H2O_H2O [mitochondria] + 3.88 H(+) (energy metabolism) [mitochondria]. H+-transporting two-sector ATPase (EC 3.6.3.14), encoded by (((((Pc21g10070 and Pc12g03370) and Pc20g14720) and Pc13g03260) and Pc12g03240) and Pc13g06270) and Pc21g19380.
- diphosphate_H4O7P2 + H2O_H2O => 2 phosphate_H3O4P in the mitochondria. diphosphate phosphohydrolase (EC 3.6.1.1), encoded by Pc20g07230.
- 2 ferricytochrome c_C42H44FeN8O8S2R4 [mitochondria] + ubiquinol [mitochondria] + 4 H(+) (energy metabolism) [mitochondria] => ubiquinone [mitochondria] + 4 H(+) (energy metabolism) [cytosol] + 2 ferrocytochrome c_C42H44FeN8O8S2R4 [mitochondria]. ubiquinol:ferricytochrome-c oxidoreductase (EC 1.10.2.2), encoded by (((Pc21g10160 and Pc12g05480) and Pc22g05840) and Pc22g17890) and Pc13g12390.
- 4 ferrocytochrome c_C42H44FeN8O8S2R4 [mitochondria] + 8 H(+) (energy metabolism) [mitochondria] + O2_O2 [mitochondria] => 2 H2O_H2O [mitochondria] + 4 ferricytochrome c_C42H44FeN8O8S2R4 [mitochondria] + 8 H(+) (energy metabolism) [cytosol]. ferrocytochrome-c:oxygen oxidoreductase (EC 1.9.3.1), no gene assigned.
- 2 ferricytochrome c_C42H44FeN8O8S2R4 [mitochondria] + NADPH_C21H30N7O17P3 [cytosol] => 2 ferrocytochrome c_C42H44FeN8O8S2R4 [mitochondria] + NADP(+)_C21H28N7O17P3 [cytosol]. NADPH:ferricytochrome oxidoreductase (EC 1.6.2.4), encoded by Pc21g13280.
- ubiquinone [mitochondria] + NADH_C21H29N7O14P2 [mitochondria] + 4 H(+) (energy metabolism) [mitochondria] => NAD(+)_C21H27N7O14P2 [mitochondria] + 4 H(+) (energy metabolism) [cytosol] + ubiquinol [mitochondria]. NADH:ubiquinone oxidoreductase (EC 1.6.5.3), encoded by ((((((((((Pc22g09110 and Pc16g10510) and Pc22g09150) and Pc24g03050) and Pc12g08820) and Pc22g11120) and Pc22g01610) and Pc22g06720) and Pc20g00390) and Pc21g14680) and Pc12g12260) and Pc22g20850.
- ubiquinone [mitochondria] + NADH_C21H29N7O14P2 [cytosol] + 4 H(+) (energy metabolism) [mitochondria] => 4 H(+) (energy metabolism) [cytosol] + ubiquinol [mitochondria] + NAD(+)_C21H27N7O14P2 [cytosol]. NADH:ubiquinone oxidoreductase (EC 1.6.5.3), encoded by ((((((((((Pc22g09110 and Pc16g10510) and Pc22g09150) and Pc24g03050) and Pc12g08820) and Pc22g11120) and Pc22g01610) and Pc22g06720) and Pc20g00390) and Pc21g14680) and Pc12g12260) and Pc22g20850.
- H2O_H2O + diphosphate_H4O7P2 => 2 phosphate_H3O4P in the cytosol. diphosphate phosphohydrolase (EC 3.6.1.1), encoded by Pc20g07230.
- ubiquinone + NADH_C21H29N7O14P2 => NAD(+)_C21H27N7O14P2 + ubiquinol in the mitochondria. NADH:ubiquinone oxidoreductase (EC 1.6.5.3), encoded by (((((((((((Pc12g15240 and Pc22g09110) and Pc16g10510) and Pc22g09150) and Pc24g03050) and Pc12g08820) and Pc22g11120) and Pc22g01610) and Pc22g06720) and Pc20g00390) and Pc21g14680) and Pc12g12260) and Pc22g20850.

Genes: Pc21g10070, Pc12g03370, Pc20g14720, Pc13g03260, Pc12g03240, Pc13g06270, Pc21g19380, Pc22g01190, Pc21g10160, Pc12g05480, Pc22g05840, Pc22g17890, Pc13g12390, Pc13g10690, Pc21g13280, Pc12g15240, Pc22g09110, Pc16g10510, Pc22g09150, Pc24g03050, Pc12g08820, Pc22g11120, Pc22g01610, Pc22g06720, Pc20g00390, Pc21g14680, Pc12g12260, Pc22g20850, Pc13g03700, Pc22g12730, Pc22g24380, Pc20g13010, Pc15g00440, Pc13g01570, Pc21g15100, Pc16g04460, Pc15g01800, Pc24g02900, Pc22g21730, Pc22g13480, Pc18g01630, Pc12g10440, Pc18g06440, Pc20g07230